thiosulfate disproportionation II (cytochrome)

Organisms with evidence: Nitratidesulfovibrio vulgaris
Source: MetaCyc

Identifier: PWY-5352
Pathway class: Generation of Precursor Metabolites and Energy; Thiosulfate Disproportionation
Expected taxonomic range: Bacteria

Reaction steps:
1. thiosulfate + 2 reduced type I cytochrome c3 + H+ => sulfite + hydrogen sulfide + 2 oxidized type I cytochrome c3 (EC 1.8.2.5; RXN-8339)
   enzyme: thiosulfate reductase (cytochrome) [Desulfovibrio vulgaris], encoded by DVU_0173 (Q72FP0); activated by Fe2+ (allosteric); inhibited by o-phenanthroline, arsenite, iodoacetate, 2,2'-dipyridyl; located in cytosol

Genes (1): DVU_0173
